threonine ammonia-lyase
Rhea reaction RHEA:22108

Enzyme classification: EC 4.3.1.19, threonine ammonia-lyase
Equation: L-threonine = 2-oxobutanoate + NH4(+)
Left side:
- L-threonine [L-threonine zwitterion]: CHEBI:57926; formula C4H9NO3, charge 0; SMILES C[C@@H](O)[C@H]([NH3+])C(=O)[O-]
Right side:
- 2-oxobutanoate: CHEBI:16763; formula C4H5O3, charge -1; SMILES CCC(=O)C(=O)[O-]
- NH4(+) [ammonium]: CHEBI:28938; formula H4N, charge 1; SMILES [NH4+]
Reaction SMILES (left to right): C[C@@H](O)[C@H]([NH3+])C(=O)[O-]>>CCC(=O)C(=O)[O-].[H][N+]([H])([H])[H]
Status: approved, chemically balanced.
Gene Ontology function: GO:0004794 threonine deaminase activity
Cross-references: Reactome R-HSA-9014627.3; EcoCyc THREDEHYD-RXN; MetaCyc THREDEHYD-RXN; KEGG R00996
Comment: Multi-step reaction: RHEA:40675 + RHEA:39967 + RHEA:39975.

Enzymes curated in Swiss-Prot (60 proteins, 44 organisms):
- Geobacter sulfurreducens (strain ATCC 51573 / DSM 12127 / PCA): tdcB, L-threonine ammonia-lyase (Q74FW6; experimental; PMID:18245290)
- Homo sapiens (Human): SDS, L-serine dehydratase/L-threonine deaminase (P20132; experimental; PMID:16580895, PMID:18342636); SDSL, Serine dehydratase-like (Q96GA7; experimental; PMID:16580895, PMID:18342636)
- Nicotiana attenuata (Coyote tobacco): TD, Threonine dehydratase (Q9AXU4; experimental; PMID:17085687)
- Rattus norvegicus (Rat): Sdsl, Serine dehydratase-like (A0A6N3IN21; experimental; PMID:33079132); Sds, L-serine dehydratase/L-threonine deaminase (P09367; experimental; PMID:15618015, PMID:7581747)
- Saccharomyces cerevisiae (strain ATCC 204508 / S288c) (Baker's yeast): ILV1, Threonine dehydratase, mitochondrial (P00927; experimental; PMID:3289762); CHA1, Catabolic L-serine/threonine dehydratase (P25379)
- Solanum lycopersicum (Tomato) (Lycopersicon esculentum): TD1, Threonine dehydratase 1 biosynthetic, chloroplastic (A0FKE6; experimental; PMID:21436043); TD2, Threonine dehydratase 2 biosynthetic, chloroplastic (P25306; experimental; PMID:17416643, PMID:2011578, PMID:21436043)
- Thermotoga maritima (strain ATCC 43589 / DSM 3109 / JCM 10099 / NBRC 100826 / MSB8): TM_0356, L-threonine ammonia-lyase (Q9WYJ1; physiological direction left-to-right; experimental; PMID:33938999)
- Arabidopsis thaliana (Mouse-ear cress): OMR1, Threonine dehydratase biosynthetic, chloroplastic (Q9ZSS6)
- Bacillus subtilis (strain 168): ilvA, L-threonine dehydratase biosynthetic IlvA (P37946)
- Blastobotrys adeninivorans (Yeast) (Arxula adeninivorans): ILV1, Threonine dehydratase, mitochondrial (O42615)
- Bos taurus (Bovine): SDS, L-serine dehydratase/L-threonine deaminase (Q0VCW4; by similarity)
- Burkholderia multivorans (strain ATCC 17616 / 249): ilvA, L-threonine dehydratase biosynthetic IlvA (P53607)
- Cicer arietinum (Chickpea) (Garbanzo): Threonine dehydratase biosynthetic, chloroplastic (Q39469)
- Corynebacterium glutamicum (strain ATCC 13032 / DSM 20300 / JCM 1318 / BCRC 11384 / CCUG 27702 / LMG 3730 / NBRC 12168 / NCIMB 10025 / NRRL B-2784 / 534): ilvA, L-threonine dehydratase biosynthetic IlvA (Q04513)
- Escherichia coli (strain K12): ilvA, L-threonine dehydratase biosynthetic IlvA (P04968); tdcB, L-threonine dehydratase catabolic TdcB (P0AGF6)
- Escherichia coli O157:H7: tdcB, L-threonine dehydratase catabolic TdcB (P0AGF8)
- Escherichia coli O6:H1 (strain CFT073 / ATCC 700928 / UPEC): tdcB, L-threonine dehydratase catabolic TdcB (P0AGF7)
- Haemophilus influenzae (strain ATCC 51907 / DSM 11121 / KW20 / Rd): ilvA, L-threonine dehydratase biosynthetic IlvA (P46493)
- Halalkalibacterium halodurans (strain ATCC BAA-125 / DSM 18197 / FERM 7344 / JCM 9153 / C-125) (Bacillus halodurans): ilvA, L-threonine dehydratase biosynthetic IlvA (Q9KC63)
- Lactococcus lactis subsp. lactis (strain IL1403) (Streptococcus lactis): ilvA, L-threonine dehydratase biosynthetic IlvA (Q02145)
- Mus musculus (Mouse): Sdsl, Serine dehydratase-like (Q8R238; by similarity); Sds, L-serine dehydratase/L-threonine deaminase (Q8VBT2; by similarity)
- Mycobacterium bovis (strain ATCC BAA-935 / AF2122/97): ilvA, L-threonine dehydratase biosynthetic IlvA (P66898)
- Mycobacterium leprae (strain TN): ilvA, L-threonine dehydratase biosynthetic IlvA (Q9X7F1)
- Mycobacterium tuberculosis (strain ATCC 25618 / H37Rv): ilvA, L-threonine dehydratase biosynthetic IlvA (P9WG95)
- Mycobacterium tuberculosis (strain CDC 1551 / Oshkosh): ilvA, L-threonine dehydratase biosynthetic IlvA (P9WG94)
- Pasteurella multocida (strain Pm70): ilvA, L-threonine dehydratase biosynthetic IlvA (Q9CKJ2)
- Salmonella typhimurium (strain LT2 / SGSC1412 / ATCC 700720): tdcB, L-threonine dehydratase catabolic TdcB (P11954); ilvA, L-Threonine dehydratase biosynthetic IlvA (P20506)
- Schizosaccharomyces pombe (strain 972 / ATCC 24843) (Fission yeast): SPBC1677.03c, Threonine dehydratase, mitochondrial (O94634; by similarity)
- Shigella flexneri: tdcB, L-threonine dehydratase catabolic TdcB (P0AGF9)
- Sinorhizobium fredii (strain NBRC 101917 / NGR234): NGR_a01490, Putative threonine dehydratase (P55664)
- Solanum tuberosum (Potato): TD, Threonine dehydratase biosynthetic, chloroplastic (P31212; by similarity)
- Staphylococcus aureus (strain COL): ilvA, L-threonine dehydratase biosynthetic IlvA (Q5HEE0); tdcB, L-threonine dehydratase catabolic TdcB (Q5HFY5)
- Staphylococcus aureus (strain MRSA252): ilvA, L-threonine dehydratase biosynthetic IlvA (Q3V7T5); tdcB, L-threonine dehydratase catabolic TdcB (Q6GGX0)
- Staphylococcus aureus (strain MSSA476): ilvA, L-threonine dehydratase biosynthetic IlvA (Q3V7T4); tdcB, L-threonine dehydratase catabolic TdcB (Q6G9C4)
- Staphylococcus aureus (strain MW2): ilvA, L-threonine dehydratase biosynthetic IlvA (Q8NVI8); tdcB, L-threonine dehydratase catabolic TdcB (Q8NWQ4)
- Staphylococcus aureus (strain Mu50 / ATCC 700699): ilvA, L-threonine dehydratase biosynthetic IlvA (Q99SJ1); tdcB, L-threonine dehydratase catabolic TdcB (Q99U50)
- Staphylococcus aureus (strain N315): ilvA, L-threonine dehydratase biosynthetic IlvA (Q7A4H2); tdcB, L-threonine dehydratase catabolic TdcB (Q7A5L8)
- Staphylococcus aureus (strain NCTC 8325 / PS 47): ilvA, L-threonine dehydratase biosynthetic IlvA (Q2FWJ9); tdcB, L-threonine dehydratase catabolic TdcB (Q2FYJ3)
- Staphylococcus aureus (strain USA300): ilvA, L-threonine dehydratase biosynthetic IlvA (Q2FF63); tdcB, L-threonine dehydratase catabolic TdcB (Q2FH01)
- Staphylococcus aureus (strain bovine RF122 / ET3-1): ilvA, L-threonine dehydratase biosynthetic IlvA (Q2YUE8); tdcB, L-threonine dehydratase catabolic TdcB (Q2YY67)
- Staphylococcus epidermidis (strain ATCC 12228 / FDA PCI 1200): ilvA, L-threonine dehydratase biosynthetic IlvA (Q8CNK9)
- Staphylococcus epidermidis (strain ATCC 35984 / DSM 28319 / BCRC 17069 / CCUG 31568 / BM 3577 / RP62A): ilvA, L-threonine dehydratase biosynthetic IlvA (Q5HMF5)
- Staphylococcus haemolyticus (strain JCSC1435): ilvA, L-threonine dehydratase biosynthetic IlvA (Q4L7U4)
- Staphylococcus saprophyticus subsp. saprophyticus (strain ATCC 15305 / DSM 20229 / NCIMB 8711 / NCTC 7292 / S-41): ilvA, L-threonine dehydratase biosynthetic IlvA (Q49Z16)

Literature: PMID:18245290, PMID:17046821, PMID:15390404, PMID:3289762, PMID:18342636, PMID:38417345
